Curated chemical-gene interactions, Comparative Toxicogenomics Database
Organism: Mus musculus

Effects on cell and tissue processes:
- [bisphenol A diglycidyl ether affects DNA methylation on cytosine] which results in increased abundance of the compound, in Fetus, Germ Cells (PMID 36464114)
- [bisphenol AF affects DNA methylation on cytosine] which results in increased abundance of the compound, in Fetus, Germ Cells (PMID 36464114)
- [Podophyllotoxin affects pyrimidine nucleoside metabolic process] which results in increased abundance of the compound, in Heart (PMID 39706312)

Compound: 5-hydroxymethyl-2'-deoxycytidine (MeSH C540838)
